# Inebilizumab (USAN/INN)
KEGG drug D11757
Also called: Inebilizumab (genetical recombination) (JAN); Inebilizumab-cdon; Uplizna (TN)

Properties:
- Formula: C6504H10080N1732O2044S44
- Exact mass: 146560.5771
- Mol weight: 146650.95
- Type: Peptide Monoclonal antibody
- Sequence: (Heavy chain) EVQLVESGGG LVQPGGSLRL SCAASGFTFS SSWMNWVRQA PGKGLEWVGR IYPGDGDTNY NVKFKGRFTI SRDDSKNSLY LQMNSLKTED TAVYYCARSG FITTVRDFDY WGQGTLVTVS SASTKGPSVF PLAPSSKSTS GGTAALGCLV KDYFPEPVTV SWNSGALTSG VHTFPAVLQS SGLYSLSSVV TVPSSSLGTQ TYICNVNHKP SNTKVDKRVE PKSCDKTHTC PPCPAPELLG GPSVFLFPPK PKDTLMISRT PEVTCVVVDV SHEDPEVKFN WYVDGVEVHN AKTKPREEQY NSTYRVVSVL TVLHQDWLNG KEYKCKVSNK ALPAPIEKTI SKAKGQPREP QVYTLPPSRE EMTKNQVSLT CLVKGFYPSD IAVEWESNGQ PENNYKTTPP VLDSDGSFFL YSKLTVDKSR WQQGNVFSCS VMHEALHNHY TQKSLSLSPG K (Light chain) EIVLTQSPDF QSVTPKEKVT ITCRASESVD TFGISFMNWF QQKPDQSPKL LIHEASNQGS GVPSRFSGSG SGTDFTLTIN SLEAEDAATY YCQQSKEVPF TFGGGTKVEI KRTVAAPSVF IFPPSDEQLK SGTASVVCLL NNFYPREAKV QWKVDNALQS GNSQESVTEQ DSKDSTYSLS STLTLSKADY EKHKVYACEV THQGLSSPVT KSFNRGEC (Disulfide bridge: H22-H96, H148-H204, H224-L224, H230-H'230, H265-H325, H371-H429, LH'22-H'96, H'148-H'204, H'224-L'218 H'148-H'204, G'265-H'325, H'371-H'429, L23-L92, L138-L198, L'23-L'92, L'138-L'198)

Efficacy:
- Antineoplastic, Anti-CD19 antibody

Diseases:
- Neuromyelitis optica spectrum disorder (AQP4 antibody positive)

Targets:
- CD19

Pathways of the targets:
- PI3K-Akt signaling pathway (hsa04151)
- Hematopoietic cell lineage (hsa04640)
- B cell receptor signaling pathway (hsa04662)

Classification:
- Anatomical Therapeutic Chemical (ATC) classification > L ANTINEOPLASTIC AND IMMUNOMODULATING AGENTS > L04 IMMUNOSUPPRESSANTS > L04A IMMUNOSUPPRESSANTS > L04AG Monoclonal antibodies > L04AG10 Inebilizumab
- USP drug classification > Ophthalmic Agents > Ophthalmic Agents, Other > Inebilizumab
- Therapeutic category of drugs in Japan > 6  Agents against pathologic organisms and parasites > 63  Biological preparations > 639  Miscellaneous > 6399  Others
- Target-based classification of drugs > Cell surface molecules and ligands > Other cell surface molecules > CD molecules > CD19
- New drug approvals in the USA [br08319.html] > New molecular entities and new therapeutic biological products
- New drug approvals in Japan [br08318.html] > Drugs with new active ingredients
- New drug approvals in the USA, Europe and Japan [br08328.html] > Approval dates by FDA, EMA and PMDA
- Pharmacogenomic biomarkers [br08341.html] > Somatic variations in targeted cancer therapies

Comment:
- Treatment of cancer, systemic sclerosis, and multiple sclerosis
- Therapeutic category: 6399
- ATC code: L04AG10
- Product: D11757<JP/US>

Cross-references:
- CAS: 1299440-37-1
- PubChem: 405226623
